EC 2.5.1.17: cob(I)yrinic acid a,c-diamide adenosyltransferase (BRENDA) (part 6 of 6)

Renaturation:
- insoluble recombinant enzyme is lysed under anoxic conditions using CHES/glycine buffer, pH 9.5, followed by resuspension of EutT from the pelleted material with 8 mM CHAPS, and centrifugation; Salmonella enterica [Buan 2006b]
- solubilization of wild-type enzyme and truncated enzyme forms from inclusion bodies after expression in Escherichia coli; Salmonella enterica [Johnson 2004]

Application:
- medicine (ACA-mediated catalysis provides insights in molecular basis for dysfunction in methylmalonic aciduria); Limosilactobacillus reuteri [St Maurice 2008]
- medicine (insight in molecular mechanism of methylmalonic aciduria); Homo sapiens [Fan 2008]

Names used:
- ACAT; Salmonella enterica, Listeria monocytogenes [Moore 2012, Park 2015, Pallares 2014, Pallares 2016, Stracey 2018]
- ATP: cobalamin adenosyltransferase; Burkholderia thailandensis [Moon 2008]
- ATP:co(I)rrinoid adenosyltransferase; Salmonella enterica, Salmonella enterica subsp. enterica serovar Typhimurium, Listeria monocytogenes [Buan 2004, Buan 2005, Moore 2012, Park 2015, Pallares 2014, Pallares 2016, Costa 2018, Costa 2020]
- ATP:cob(I)alamin adenosyltransferase; Salmonella enterica, Homo sapiens, Sulfurisphaera tokodaii [Johnson 2004, Leal 2004, Buan 2006b, Erger 2007, Zhang 2006, Tanaka 2007, Pallares 2016, Moore 2014]
- ATP:Cob(I)alaminadenosyltransferase; Salmonella enterica [Ortiz de Orue Lucana 2016]
- ATP:cobalamin adenosyltransferase; Thermoplasma acidophilum, Homo sapiens [Saridakis 2004, Stich 2005a, Schubert 2006]
- ATP:cobalt(I) corrinoid adenosyltransferase; Listeria monocytogenes [Stracey 2018]
- ATP:corrinoid adenosyltransferase; Salmonella enterica, Salmonella enterica subsp. enterica serovar Typhimurium [Stich 2005b, Buan 2004, Park 2015]
- ATP:corrinoid adenosyltransferase PduO; Limosilactobacillus reuteri [Park 2016]
- ATR; Homo sapiens, Methylorubrum extorquens [Stich 2005a, Leal 2004, Schubert 2006, Erger 2007, Padovani 2009]
- CobA; Salmonella enterica, Salmonella enterica subsp. enterica serovar Typhimurium [Stich 2005b, Buan 2004, Buan 2005, Moore 2012, Pallares 2014]
- CobA-type ATP:Co(I)rrinoid adenosyltransferase; Methanosarcina mazei [Buan 2006a]
- cobalamin adenosyltransferase; Salmonella enterica, Salmonella enterica subsp. enterica serovar Typhimurium [Buan 2004]
- CobAMm; Methanosarcina mazei [Buan 2006a]
- cobO mutant SVQ336; Sinorhizobium fredii [Medina 2009]
- cobO mutant SVQ524; Sinorhizobium fredii [Medina 2009]
- cobO mutantSVQ336; Sinorhizobium fredii [Medina 2009]
- EutT; Salmonella enterica, Salmonella enterica subsp. enterica serovar Typhimurium, Listeria monocytogenes [Buan 2004, Buan 2006b, Park 2015, Pallares 2016, Moore 2014, Costa 2018, Costa 2020]
- EutT adenosyltransferase; Listeria monocytogenes [Stracey 2018]
- hATR; Homo sapiens [Fan 2008, Mera 2010]
- homologeous to PduO-type ATP: cob(I)alamin adenosyltransferase; Sulfurisphaera tokodaii [Tanaka 2007]
- human adenosyltransferase; Homo sapiens [Fan 2008]
- human ATP: cob(I)alamin adenosyltransferase (PduO-type enzyme, MMAB gene); Homo sapiens [Fan 2008]
- human-type ACA; Limosilactobacillus reuteri [Mera 2007]
- human-type ATP: co(I)rrinoid adenosyltransferase (PduO); Limosilactobacillus reuteri [Mera 2007]
- human-type ATP: cob(I)alamin adenosyltransferase; Limosilactobacillus reuteri [St Maurice 2008]
- LrPduO; Limosilactobacillus reuteri [St Maurice 2008, Park 2008b, Mera 2009, Mera 2010]
- LrPduO (PduO from Lactobacillus reuteri); Limosilactobacillus reuteri [Mera 2007]
- methylmalonic aciduria type B; Homo sapiens [Zhang 2009]
- MMAB; Thermoplasma acidophilum, Homo sapiens [Saridakis 2004, Fan 2008, Zhang 2009]
- MMAB protein; Homo sapiens [Zhang 2006]
- PduO; Salmonella enterica, Limosilactobacillus reuteri, Bacillus cereus, Burkholderia thailandensis [Johnson 2004, St.Maurice 2007, Park 2008a, Moon 2008, Park 2011, Moore 2012, Park 2012]
- PduO adenosyltransferase; Salmonella enterica [Johnson 2004]
- PduO enzyme; Bacillus cereus [Park 2008a]
- PduO protein; Salmonella enterica [Ortiz de Orue Lucana 2016]
- PduO-type ACA; Limosilactobacillus reuteri [St Maurice 2008]
- PduO-type adenosine 5'-triphosphate:corrinoid adenosyltransferase; Limosilactobacillus reuteri [Park 2012]
- PduO-type ATP: cobalamin adenosyltransferase; Burkholderia thailandensis [Moon 2008]
- PduO-type ATP:Co(I)rrinoid adenosyltransferase; Limosilactobacillus reuteri [St.Maurice 2007]
- PduO-type ATP:cob(I)alamin adenosyltransferase; Bacillus cereus [Park 2008a, Park 2011]
- PduO-type ATP:corrinoid adenosyltransferase; Limosilactobacillus reuteri [Park 2012]
- PduO-type corrinoid adenosyltransferase; Homo sapiens, Limosilactobacillus reuteri [Mera 2010]
- ST1454; Sulfurisphaera tokodaii [Tanaka 2007]
- ST1454 (locus name); Sulfurisphaera tokodaii [Tanaka 2007]
- ST2180; Sulfurisphaera tokodaii [Tanaka 2007]
- TA1434; Thermoplasma acidophilum [Saridakis 2004]

References:
[Saridakis 2004] Saridakis, V.; Yakunin, A.F.; Xu, X.; Anandakumar, P.; Pennycooke, M.; Gu, J.; Cheung, F.; Lew, J.M.; Sanishvili, N.; Joachimiak, A.; Arrowsmith, C.H.; Edwards, A.M.; Christendat, D. The structural basis for methylmalonic aciduria. The crystal structure of archaeal ATP:cobalamin adenosyltransferase (2004), J. Biol. Chem., 279, 23646-23653.
[Stich 2005a] Stich, T.A.; Yamanishi, M.; Banerjee, R.; Brunold, T.C. Spectroscopic evidence for the formation of a four-coordinate Co2+ cobalamin species upon binding to the human ATP:cobalamin adenosyltransferase (2005), J. Am. Chem. Soc., 127, 7660-7661.
[Stich 2005b] Stich, T.A.; Buan, N.R.; Escalante-Semerena, J.C.; Brunold, T.C. Spectroscopic and computational studies of the ATP:corrinoid adenosyltransferase (CobA) from Salmonella enterica: insights into the mechanism of adenosylcobalamin biosynthesis (2005), J. Am. Chem. Soc., 127, 8710-8719.
[Buan 2004] Buan, N.R.; Suh, S.J.; Escalante-Semerena, J.C. The eutT gene of Salmonella enterica encodes an oxygen-labile, metal-containing ATP:corrinoid adenosyltransferase enzyme (2004), J. Bacteriol., 186, 5708-5714.
[Johnson 2004] Johnson, C.L.; Buszko, M.L.; Bobik, T.A. Purification and initial characterization of the Salmonella enterica PduO ATP:Cob(I)alamin adenosyltransferase (2004), J. Bacteriol., 186, 7881-7887.
[Leal 2004] Leal, N.A.; Olteanu, H.; Banerjee, R.; Bobik, T.A. Human ATP:cob(I)alamin adenosyltransferase and its interaction with methionine synthase reductase (2004), J. Biol. Chem., 279, 47536-47542.
[Schubert 2006] Schubert, H.L.; Hill, C.P. Structure of ATP-bound human ATP:cobalamin adenosyltransferase (2006), Biochemistry, 45, 15188-15196.
[Buan 2006a] Buan, N.R.; Rehfeld, K.; Escalante-Semerena, J.C. Studies of the CobA-type ATP:Co(I)rrinoid adenosyltransferase enzyme of Methanosarcina mazei strain Go1 (2006), J. Bacteriol., 188, 3543-3550.
[Buan 2005] Buan, N.R.; Escalante-Semerena, J.C. Computer-assisted docking of flavodoxin with the ATP:Co(I)rrinoid adenosyltransferase (CobA) enzyme reveals residues critical for protein-protein interactions but not for catalysis (2005), J. Biol. Chem., 280, 40948-40956.
[Buan 2006b] Buan, N.R.; Escalante-Semerena, J.C. Purification and initial biochemical characterization of ATP:Cob(I)alamin adenosyltransferase (EutT) enzyme of Salmonella enterica (2006), J. Biol. Chem., 281, 16971-16977.
[St.Maurice 2007] St.Maurice, M.; Mera, P.E.; Taranto, M.P.; Sesma, F.; Escalante-Semerena, J.C.; Rayment, I. Structural characterization of the active site of the PduO-type ATP:Co(I)rrinoid adenosyltransferase from Lactobacillus reuteri (2007), J. Biol. Chem., 282, 2596-2605.
[Erger 2007] Erger, K.E.; Conlon, T.J.; Leal, N.A.; Zori, R.; Bobik, T.A.; Flotte, T.R. In vivo expression of human ATP:cob(I)alamin adenosyltransferase (ATR) using recombinant adeno-associated virus (rAAV) serotypes 2 and 8 (2007), J. Gene Med., 9, 462-469.
[Zhang 2006] Zhang, J.; Dobson, C.M.; Wu, X.; Lerner-Ellis, J.; Rosenblatt, D.S.; Gravel, R.A. Impact of cblB mutations on the function of ATP:cob(I)alamin adenosyltransferase in disorders of vitamin B12 metabolism (2006), Mol. Genet. Metab., 87, 315-322.
[Tanaka 2007] Tanaka, Y.; Sasaki, T.; Kumagai, I.; Yasutake, Y.; Yao, M.; Tanaka, I.; Tsumoto, K. Molecular properties of two proteins homologous to PduO-type ATP:cob(I)alamin adenosyltransferase from Sulfolobus tokodaii. (2007), Proteins, 68, 446-457.
[Park 2008a] Park, A.K.; Moon, J.H.; Lee, S.H.; Chi, Y.M. Crystallization and preliminary X-ray crystallographic studies of a PduO-type ATP:cob(I)alamin adenosyltransferase from Bacillus cereus (2008), Acta Crystallogr. Sect. F, 64, 648-650.
[Mera 2007] Mera, P.E.; St Maurice, M.; Rayment, I.; Escalante-Semerena, J.C. Structural and functional analyses of the human-type corrinoid adenosyltransferase (PduO) from Lactobacillus reuteri (2007), Biochemistry, 46, 13829-13836.
[Fan 2008] Fan, C.; Bobik, T.A. Functional characterization and mutation analysis of human ATP:Cob(I)alamin adenosyltransferase (2008), Biochemistry, 47, 2806-2813.
[St Maurice 2008] St Maurice, M.; Mera, P.; Park, K.; Brunold, T.C.; Escalante-Semerena, J.C.; Rayment, I. Structural characterization of a human-type corrinoid adenosyltransferase confirms that coenzyme B12 is synthesized through a four-coordinate intermediate (2008), Biochemistry, 47, 5755-5766.
[Moon 2008] Moon, J.H.; Park, A.K.; Jang, E.H.; Kim, H.S.; Chi, Y.M. Crystal structure of a PduO-type ATP: cobalamin adenosyltransferase from Burkholderia thailandensis (2008), Proteins, 72, 1066-1070.
[Medina 2009] Medina, C.; Crespo-Rivas, J.; Moreno, J.; Espuny, M.; Cubo, M. Mutation in the cobO gene generates auxotrophy for cobalamin and methionine and impairs the symbiotic properties of Sinorhizobium fredii HH103 with soybean and other legumes (2009), Arch. Microbiol., 191, 11-21.
[Park 2008b] Park, K.; Mera, P.; Escalante-Semerena, J.; Brunold, T. Kinetic and spectroscopic studies of the ATP:corrinoid adenosyltransferase PduO from Lactobacillus reuteri: Substrate specificity and insights into the mechanism of Co(II)corrinoid reduction (2008), Biochemistry, 47, 9007-9015.
[Mera 2009] Mera, P.; Maurice, M.; Rayment, I.; Escalante-Semerena, J. Residue Phe112 of the human-type corrinoid adenosyltransferase (PduO) enzyme of lactobacillus reuteri is critical to the formation of the four-coordinate Co(II) corrinoid substrate and to the activity of the enzyme (2009), Biochemistry, 48, 3138-3145.
[Padovani 2009] Padovani, D.; Banerjee, R. A rotary mechanism for coenzyme B(12) synthesis by adenosyltransferase (2009), Biochemistry, 48, 5350-5357.
[Mera 2010] Mera, P.; Escalante-Semerena, J. Dihydroflavin-driven adenosylation of 4-coordinate Co(II) corrinoids: are cobalamin reductases enzymes or electron transfer proteins? (2010), J. Biol. Chem., 285, 2911-2917.
[Zhang 2009] Zhang, J.; Wu, X.; Padovani, D.; Schubert, H.; Gravel, R. Ligand-binding by catalytically inactive mutants of the cblB complementation group defective in human ATP:cob(I)alamin adenosyltransferase (2009), Mol. Genet. Metab., 98, 278-284.
[Park 2011] Park, A.K.; Chi, Y.M.; Moon, J.H. Crystal structure of PduO-Type ATP:Cob(I)alamin adenosyltransferase from Bacillus cereus in a complex with ATP (2011), Biochem. Biophys. Res. Commun., 408, 417-421.
[Moore 2012] Moore, T.C.; Newmister, S.A.; Rayment, I.; Escalante-Semerena, J.C. Structural insights into the mechanism of four-coordinate Cob(II)alamin formation in the active site of the Salmonella enterica ATP:Co(I)rrinoid adenosyltransferase enzyme: critical role of residues Phe91 and Trp93 (2012), Biochemistry, 51, 9647-9657.
[Park 2012] Park, K.; Mera, P.E.; Escalante-Semerena, J.C.; Brunold, T.C. Spectroscopic characterization of active-site variants of the PduO-type ATP:corrinoid adenosyltransferase from Lactobacillus reuteri: insights into the mechanism of four-coordinate Co(II)corrinoid formation (2012), Inorg. Chem., 51, 4482-4494.
[Park 2015] Park, K.; Mera, P.E.; Moore, T.C.; Escalante-Semerena, J.C.; Brunold, T.C. Unprecedented mechanism employed by the Salmonella enterica EutT ATP:Co(I)rrinoid adenosyltransferase precludes adenosylation of incomplete Co(II)rrinoids (2015), Angew. Chem. Int. Ed. Engl., 54, 7158-7161.
[Pallares 2014] Pallares, I.G.; Moore, T.C.; Escalante-Semerena, J.C.; Brunold, T.C. Spectroscopic studies of the Salmonella enterica adenosyltransferase enzyme SeCobA: molecular-level insight into the mechanism of substrate Cob(II)alamin activation (2014), Biochemistry, 53, 7969-7982.
[Pallares 2016] Pallares, I.G.; Moore, T.C.; Escalante-Semerena, J.C.; Brunold, T.C. Spectroscopic Studies of the EutT Adenosyltransferase from Salmonella enterica: Mechanism of Four-Coordinate Co(II)Cbl Formation (2016), J. Am. Chem. Soc., 138, 3694-3704.
[Moore 2014] Moore, T.C.; Mera, P.E.; Escalante-Semerena, J.C. The EutT enzyme of Salmonella enterica is a unique ATP:Cob(I)alamin adenosyltransferase metalloprotein that requires ferrous ions for maximal activity (2014), J. Bacteriol., 196, 903-910.
[Costa 2018] Costa, F.G.; Escalante-Semerena, J.C. A new class of EutT ATP Co(I)rrinoid adenosyltransferases found in Listeria monocytogenes and other Firmicutes does not require a metal ion for activity (2018), Biochemistry, 57, 5076-5087 .
[Stracey 2018] Stracey, N.G.; Costa, F.G.; Escalante-Semerena, J.C.; Brunold, T.C. Spectroscopic study of the EutT adenosyltransferase from Listeria monocytogenes evidence for the formation of a four-coordinate cob(II)alamin intermediate (2018), Biochemistry, 57, 5088-5095 .
[Costa 2020] Costa, F.G.; Greenhalgh, E.D.; Brunold, T.C.; Escalante-Semerena, J.C. Mutational and functional analyses of substrate binding and catalysis of the Listeria monocytogenes EutT ATP Co(I)rrinoid adenosyltransferase (2020), Biochemistry, 59, 1124-1136 .
[Ortiz de Orue Lucana 2016] Ortiz de Orue Lucana, D.; Hickey, N.; Hensel, M.; Klare, J.P.; Geremia, S.; Tiufiakova, T.; Torda, A.E. The crystal structure of the C-terminal domain of the Salmonella enterica PduO protein an old fold with a new heme-binding mode (2016), Front. Microbiol., 7, 1010 .
[Park 2016] Park, K.; Mera, P.E.; Escalante-Semerena, J.C.; Brunold, T.C. Resonance Raman spectroscopic study of the interaction between Co(II)rrinoids and the ATP corrinoid adenosyltransferase PduO from Lactobacillus reuteri (2016), J. Biol. Inorg. Chem., 21, 669-681 .